Pathway figure: Metabolic pathway diagram of E
Paper: ePath: an online database towards comprehensive essential gene annotation for prokaryotes. Xiangzhen Kong, et al. Sci Rep. 2019;9:12949. PMC6737131, F2

Caption: Metabolic pathway diagram of E. coli (eco01100 in KEGG pathway database) with the gene essentiality information. The edges in red represent the EGs identified by experiment. The edges in blue represent the missing EGs identified by the ‘remapping’ algorithm in this study. The edges in black represent the non-EGs. The original metabolic pathway map from KEGG is used with KEGG copyright permission number 190185.
